Acaa1a, acetyl-CoA acyltransferase 1 (Rattus norvegicus)
========================================================

Lipid-related gene in the LIPID MAPS Proteome Database (LMP012385). Gene ID 24157. UniProt P21775.

Synonyms: Acaa; Acaa1; Pktaa;
Alternate names: 3-ketoacyl-CoA thiolase A, peroxisomal; beta-ketothiolase A; acetyl-CoA acyltransferase A; acetyl-CoA acyltransferase 1A; acetyl-Coenzyme A acyltransferase 1A; peroxisomal 3-oxoacyl-CoA thiolase A; acetyl-CoA acyltransferase, 3-oxo acyl-CoA thiolase A; Acetyl-CoA acyltransferase 3-oxo acyl-CoA thiolase A peroxisomal; acetyl-CoA acyltransferase 3-oxo acyl-CoA thiolase A 1 peroxisomal; acetyl-Coenzyme A acyltransferase 1 (peroxisomal 3-oxoacyl-Coenzyme A thiolase);
Map Location: 8q32
EC Number: 2.3.1.16
Summary: peroxisomal 3-ketoacyl-CoA thiolase; involved in beta-oxidation of fatty acids [RGD, Feb 2006]
Catalytic Activity: Acyl-CoA + acetyl-CoA = CoA + 3-oxoacyl-CoA.
Induction: Peroxisomal thiolase is markedly induced (at the level of transcription) by various hypolipidemic compounds in parallel with the other two enzymes of the peroxisomal beta-oxidation system.
Pathway: Lipid metabolism; fatty acid metabolism.
Similarity: Belongs to the thiolase family
Subcellular Location: Peroxisome.
Subunit: Homodimer.
KEGG pathways: alpha-Linolenic acid metabolism; beta-Oxidation; Biosynthesis of unsaturated fatty acids; Fatty acid degradation; Fatty acid metabolism; Metabolic pathways; Peroxisome; PPAR signaling pathway; Valine, leucine and isoleucine degradation
GO function: acetyl-CoA C-acyltransferase activity (IEA); palmitoyl-CoA oxidase activity (IGI)
GO process: fatty acid beta-oxidation (IGI); response to drug (IEP); response to nutrient (IDA); response to steroid hormone (IDA)
GO component: peroxisome (IDA)
Domains: Thiolase; Thiolase, C-terminal; Thiolase, N-terminal; Thiolase, active site; Thiolase, acyl-enzyme intermediate active site; Thiolase, conserved site; Thiolase-like; Thiolase-like, subgroup